EC 6.2.1.16: acetoacetate-CoA ligase (BRENDA) (part 2 of 2)
Reaction: ATP + acetoacetate + CoA = AMP + diphosphate + acetoacetyl-CoA

Purification:
- by a method that includes His affinity resin chromatography; Sinorhizobium meliloti [Aneja 2002]
- recombinant enzyme; Streptomyces lividans [McQualter 2015]
- recombinant FLAG-tagged enzyme from Lenti-X-293T cells by affinity chromatography and ultrafiltration; Mus musculus [Hasegawa 2014, Hasegawa 2016]

Names used:
- Aacl; Rattus norvegicus [Harada 2008]
- AACS; Homo sapiens, Rattus norvegicus, Mus musculus, Streptomyces lividans [Ohgami 2003, Yamasaki 2005, Ohnuki 2005, Yamasaki 2007, Hasegawa 2008, Aguilo 2010, Hasegawa 2012a, Hasegawa 2012b, Hasegawa 2014, Hasegawa 2018, Hasegawa 2016, McQualter 2015]
- Acetoacetyl-CoA ligase; Rattus norvegicus [Harada 2008]
- Acetoacetyl-CoA synthetase; Rattus norvegicus, Mus musculus, Homo sapiens, Streptomyces lividans [Yamasaki 2007, Hasegawa 2008, Aguilo 2010, Hasegawa 2012a, Hasegawa 2012b, Tucker 2013, Hasegawa 2014, Hasegawa 2018, Hasegawa 2016, McQualter 2015]
- acsA1; Streptomyces lividans [McQualter 2015]
- SlAacS; Streptomyces lividans [Tucker 2013, McQualter 2015]

References:
[Ohgami 2003] Ohgami, M.; Takahashi, N.; Yamasaki, M.; Fukui, T. Expression of acetoacetyl-CoA synthetase, a novel cytosolic ketone body-utilizing enzyme, in human brain (2003), Biochem. Pharmacol., 65, 989-994.
[Aneja 2002] Aneja, P.; Dziak, R.; Cai, G.Q.; Charles, T.C. Identification of an acetoacetyl coenzyme A synthetase-dependent pathway for utilization of L-(+)-3-hydroxybutyrate in Sinorhizobium meliloti (2002), J. BACTERIOL., 184, 1571-1577.
[Yamasaki 2005] Yamasaki, M.; Hasegawa, S.; Suzuki, H.; Hidai, K.; Saitoh, Y.; Fukui, T. Acetoacetyl-CoA synthetase gene is abundant in rat adipose, and related with fatty acid synthesis in mature adipocytes (2005), Biochem. Biophys. Res. Commun., 335, 215-219.
[Ohnuki 2005] Ohnuki, M.; Takahashi, N.; Yamasaki, M.; Fukui, T. Different localization in rat brain of the novel cytosolic ketone body-utilizing enzyme, acetoacetyl-CoA synthetase, as compared to succinyl-CoA:3-oxoacid CoA-transferase (2005), Biochim. Biophys. Acta, 1729, 147-153.
[Yamasaki 2007] Yamasaki, M.; Hasegawa, S.; Kitani, T.; Hidai, K.; Fukui, T. Differential effects of obesity on acetoacetyl-CoA synthetase gene in rat adipose tissues (2007), Eur. J. Lipid Sci. Technol., 109, 617-622.
[Harada 2008] Harada, H.; Yu, F.; Okamoto, S.; Kuzuyama, T.; Utsumi, R.; Misawa, N. Efficient synthesis of functional isoprenoids from acetoacetate through metabolic pathway-engineered Escherichia coli (2008), Appl. Microbiol. Biotechnol., 81, 915-925.
[Hasegawa 2008] Hasegawa, S.; Yamasaki, M.; Inage, T.; Takahashi, N.; Fukui, T. Transcriptional regulation of ketone body-utilizing enzyme, acetoacetyl-CoA synthetase, by C/EBPalpha during adipocyte differentiation (2008), Biochim. Biophys. Acta, 1779, 414-419.
[Aguilo 2010] Aguilo, F.; Camarero, N.; Relat, J.; Marrero, P.F.; Haro, D. Transcriptional regulation of the human acetoacetyl-CoA synthetase gene by PPARgamma (2010), Biochem. J., 427, 255-264.
[Hasegawa 2012a] Hasegawa, S.; Noda, K.; Maeda, A.; Matsuoka, M.; Yamasaki, M.; Fukui, T. Acetoacetyl-CoA synthetase, a ketone body-utilizing enzyme, is controlled by SREBP-2 and affects serum cholesterol levels (2012), Mol. Genet. Metab., 107, 553-560.
[Hasegawa 2012b] Hasegawa, S.; Ikeda, Y.; Yamasaki, M.; Fukui, T. The role of acetoacetyl-CoA synthetase, a ketone body-utilizing enzyme, in 3T3-L1 adipocyte differentiation (2012), Biol. Pharm. Bull., 35, 1980-1985.
[Tucker 2013] Tucker, A.C.; Escalante-Semerena, J.C. Acetoacetyl-CoA synthetase activity is controlled by a protein acetyltransferase with unique domain organization in Streptomyces lividans (2013), Mol. Microbiol., 87, 152-167.
[Hasegawa 2014] Hasegawa, S.; Yamasaki, M.; Fukui, T. Degradation of acetoacetyl-CoA synthetase, a ketone body-utilizing enzyme, by legumain in the mouse kidney (2014), Biochem. Biophys. Res. Commun., 453, 631-635 .
[Hasegawa 2018] Hasegawa, S.; Imai, M.; Yamasaki, M.; Takahashi, N.; Fukui, T. Transcriptional regulation of acetoacetyl-CoA synthetase by Sp1 in neuroblastoma cells (2018), Biochem. Biophys. Res. Commun., 495, 652-658 .
[Hasegawa 2016] Hasegawa, S.; Inoue, D.; Yamasaki, M.; Li, C.; Imai, M.; Takahashi, N.; Fukui, T. Site-specific cleavage of acetoacetyl-CoA synthetase by legumain (2016), FEBS Lett., 590, 1592-1601 .
[McQualter 2015] McQualter, R.B.; Petrasovits, L.A.; Gebbie, L.K.; Schweitzer, D.; Blackman, D.M.; Chrysanthopoulos, P.; Hodson, M.P.; Plan, M.R.; Riches, J.D.; Snell, K.D.; Brumbley, S.M.; Nielsen, L.K. The use of an acetoacetyl-CoA synthase in place of a beta-ketothiolase enhances poly-3-hydroxybutyrate production in sugarcane mesophyll cells (2015), Plant Biotechnol. J., 13, 700-707 .